D-alanine biosynthesis in Francisella tularensis subsp. mediasiatica (strain FSC147)

Class: Amino-acid biosynthesis

Sub-pathway: D-alanine from L-alanine
Step 1 of 1: Alanine racemase, gene alr (FTM_1271), UniProt B2SHB9, EC 5.1.1.1
  L-alanine = D-alanine [RHEA:20249]
  Cofactors: pyridoxal 5'-phosphate
  Evidence for the pathway: by sequence model
